tris(1,3-dichloro-2-propyl)phosphate (part 2 of 2)
Homo sapiens, Comparative Toxicogenomics Database, MeSH C016805

- TMEM169, TMEM268, TMEM74B, TMEM79, TMEM87A, TMEM88, TMPRSS3, TMTC1, TNFRSF10B, TNFRSF12A, TNFRSF1A, TNFRSF25, TNFSF4, TNNI3, TNXB, TOP1, TOP1P2, TOX3, TP53BP2, TP53INP1, TP53INP2, TP53TG3, TP53TG3HP, TPRX1, TPTE2P6, TRAF1, TRAPPC11, TRIB1, TRIB3, TRIM13, TRIM2, TRIM23, TRIM36, TRIM4, TRIM9, TRIP10, TRMT11, TRMT44, TRPM4, TRPV2, TSC22D2, TSKU, TSPAN7, TSPEAR-AS2, TSSK3, TTC17, TTC21A, TTC39A, TTC39B, TTC39C, TUBB2B, TUFT1, TVP23C-CDRT4, TXNIP, U2AF1L4, UBALD2, UBAP1, UBAP1L, UBE2D1, UBE2D3, UBE2H, UBE2Q2P1, UBE2W, UBFD1, UBIAD1, UBL3, UBOX5, UBR2, UBR5, UGCG, UHRF2, UIMC1, ULK1, UNC13D, UNC5B, UPP1, URGCP, USP12, USP15, USP3, USP31, USP35, USP4, USP45, USP53, USP6NL, UST, UTP4, VAMP4, VASP, VAT1, VEGFA, VLDLR, VLDLR-AS1, VPS11, VPS13B, VPS26C, VPS28, VPS37A, WAC, WARS1, WASHC4, WDFY3, WDR26, WDR33, WDR45, WHAMM, WHRN, WIPF2, WIPI1, WNT11, WRN, WWC3, WWP2, WWTR1, XPOT, YARS1, YIPF4, YJU2B, YPEL2, YRDC, ZBTB17, ZBTB20, ZBTB21, ZBTB43, ZBTB7B, ZC2HC1A, ZC3H14, ZC3H6, ZC3HAV1, ZCCHC7, ZDHHC17, ZDHHC18, ZEB2, ZFAND1, ZFAND2A, ZFAND2B, ZFAND3, ZFAND5, ZFAS1, ZFP36, ZFP37, ZFR, ZFX, ZFYVE1, ZHX2, ZIC2, ZMYM2, ZMYM5, ZMYM6 (PMID 26179874)
- ZMYND11, ZMYND12, ZMYND15, ZNF10, ZNF16, ZNF160, ZNF165, ZNF177, ZNF222, ZNF226, ZNF25, ZNF251, ZNF274, ZNF277, ZNF34, ZNF354A, ZNF354B, ZNF367, ZNF383, ZNF408, ZNF410, ZNF433, ZNF44, ZNF449, ZNF451, ZNF484, ZNF513, ZNF524, ZNF529, ZNF550, ZNF555, ZNF558, ZNF561, ZNF57, ZNF570, ZNF571, ZNF581, ZNF583, ZNF598, ZNF609, ZNF621, ZNF624, ZNF627, ZNF628, ZNF630, ZNF638, ZNF641, ZNF649, ZNF674, ZNF695, ZNF697, ZNF701, ZNF717, ZNF721, ZNF777, ZNF821, ZNF841, ZNF853, ZNF875, ZNRF2P1, ZP3, ZPR1, ZPR1P1, ZRSR2, ZSCAN29, ZSCAN31, ZSCAN9, ZSWIM6 (PMID 26179874)
- CPT2, DGAT1, HMGCR, SREBF1 (PMID 30966736)
- CASP3, HSPA5, XBP1 (PMID 28641197)
- CYP11A1, CYP19A1, HSD3B2 (PMID 22446829)
- BAX (PMID 27816613)

Tris(1,3-dichloro-2-propyl)phosphate affects the expression of mRNA:
- LMTK1, AMT, AQP3, AUNIP, BTBD7, C5orf34, CAST, CIMIP2B, CORO2A, COXFA4L2, CYP2S1, DICER1-AS1, ERGIC1, FOS, FRAS1, GIT2, GREB1, HNMT, IDH1, IL1RAP, KDSR, LSS, LYRM9, NQO1, OSBPL3, PAFAH1B1, PIGZ, PKD1L2, PRELID3A, RAB11FIP4, ROR1, RUNX1, SEC31B, SF1, SLC16A9, SLCO4C1, SMIM10L2B, SP100, SP140, SUSD3, TEX19, TGM2, TRIM50, UBE3C (PMID 26179874)
- BCL2 (PMID 28641197)

Tris(1,3-dichloro-2-propyl)phosphate results in increased expression of protein:
- ATF4, BAX, DDIT3, HSPA5 (PMID 27816613)
- BECN1 (PMID 28025121)
- F3 (PMID 25569083)

Tris(1,3-dichloro-2-propyl)phosphate results in increased activity of protein:
- CASP3, CASP9 (PMID 28641197)
- ESR1 (PMID 24844797)
- NR1I2 (PMID 24051214)

Tris(1,3-dichloro-2-propyl)phosphate results in decreased activity of protein:
- AR, NR3C1 (PMID 24051214)
- SLC12A1 (PMID 29783866)

Tris(1,3-dichloro-2-propyl)phosphate results in increased phosphorylation of protein:
- EIF2S1 (PMID 27816613)
- ULK1 (PMID 28025121)

Tris(1,3-dichloro-2-propyl)phosphate affects the expression of protein:
- BCL2 (PMID 28641197)

Tris(1,3-dichloro-2-propyl)phosphate results in decreased expression of protein:
- BCL2 (PMID 27816613)

Tris(1,3-dichloro-2-propyl)phosphate results in increased cleavage of protein:
- CASP3 (PMID 28025121)

Tris(1,3-dichloro-2-propyl)phosphate results in increased expression of protein modified form:
- CASP3 (PMID 27816613)

Tris(1,3-dichloro-2-propyl)phosphate results in decreased phosphorylation of protein:
- MTOR (PMID 28025121)

Tris(1,3-dichloro-2-propyl)phosphate results in increased degradation of protein:
- SQSTM1 (PMID 28025121)

Interactions in context:
- tris(1,3-dichloro-2-propyl)phosphate affects the reaction [Metribolone affects the localization of AR protein] (PMID 26709203)
- tris(1,3-dichloro-2-propyl)phosphate binds to and results in decreased activity of AR protein (PMID 23398518)
- tris(1,3-dichloro-2-propyl)phosphate inhibits the reaction [[6-fluorotestosterone co-treated with Norgestrel] binds to and results in increased activity of AR protein] (PMID 33049310)
- tris(1,3-dichloro-2-propyl)phosphate inhibits the reaction [Dihydrotestosterone results in increased activity of AR protein] (PMID 26778350)
- tris(1,3-dichloro-2-propyl)phosphate inhibits the reaction [Metribolone results in increased expression of AR protein] (PMID 26709203)
- [Flame Retardants results in increased abundance of tris(1,3-dichloro-2-propyl)phosphate] which results in decreased expression of ATF3 protein (PMID 39192017)
- Acetylcysteine inhibits the reaction [tris(1,3-dichloro-2-propyl)phosphate results in increased expression of ATF4 protein] (PMID 27816613)
- 4-phenylbutyric acid inhibits the reaction [tris(1,3-dichloro-2-propyl)phosphate results in increased expression of BAX protein] (PMID 27816613)
- 4-phenylbutyric acid promotes the reaction [Acetylcysteine inhibits the reaction [tris(1,3-dichloro-2-propyl)phosphate results in increased expression of BAX protein]] (PMID 27816613)
- Acetylcysteine inhibits the reaction [tris(1,3-dichloro-2-propyl)phosphate results in increased expression of BAX protein] (PMID 27816613)
- Acetylcysteine promotes the reaction [4-phenylbutyric acid inhibits the reaction [tris(1,3-dichloro-2-propyl)phosphate results in increased expression of BAX protein]] (PMID 27816613)
- 4-phenylbutyric acid inhibits the reaction [tris(1,3-dichloro-2-propyl)phosphate results in decreased expression of BCL2 protein] (PMID 27816613)
- 4-phenylbutyric acid promotes the reaction [Acetylcysteine inhibits the reaction [tris(1,3-dichloro-2-propyl)phosphate results in decreased expression of BCL2 protein]] (PMID 27816613)
- Acetylcysteine inhibits the reaction [tris(1,3-dichloro-2-propyl)phosphate results in decreased expression of BCL2 protein] (PMID 27816613)
- Acetylcysteine promotes the reaction [4-phenylbutyric acid inhibits the reaction [tris(1,3-dichloro-2-propyl)phosphate results in decreased expression of BCL2 protein]] (PMID 27816613)
- 3-methyladenine inhibits the reaction [tris(1,3-dichloro-2-propyl)phosphate results in increased expression of BECN1 protein] (PMID 28025121)
- Acetylcysteine inhibits the reaction [tris(1,3-dichloro-2-propyl)phosphate results in increased expression of BECN1 protein] (PMID 28025121)
- dorsomorphin inhibits the reaction [tris(1,3-dichloro-2-propyl)phosphate results in increased expression of BECN1 protein] (PMID 28025121)
- Sirolimus promotes the reaction [tris(1,3-dichloro-2-propyl)phosphate results in increased expression of BECN1 protein] (PMID 28025121)
- Acetylcysteine inhibits the reaction [tris(1,3-dichloro-2-propyl)phosphate results in increased cleavage of CASP3 protein] (PMID 28025121)
- [tris(2-butoxyethyl) phosphate co-treated with tri-(2-chloroisopropyl)phosphate co-treated with tris(1,3-dichloro-2-propyl)phosphate co-treated with santicizer 148 co-treated with 2-ethylhexyldiphenylphosphate co-treated with tributyl phosphate] results in increased expression of CYP11A1 mRNA (PMID 38603619)
- [tris(2-butoxyethyl) phosphate co-treated with tri-(2-chloroisopropyl)phosphate co-treated with tris(1,3-dichloro-2-propyl)phosphate co-treated with santicizer 148 co-treated with 2-ethylhexyldiphenylphosphate co-treated with tributyl phosphate] results in increased expression of CYP19A1 mRNA (PMID 38603619)
- 4-phenylbutyric acid inhibits the reaction [tris(1,3-dichloro-2-propyl)phosphate results in increased expression of DDIT3 protein] (PMID 27816613)
- 4-phenylbutyric acid promotes the reaction [Acetylcysteine inhibits the reaction [tris(1,3-dichloro-2-propyl)phosphate results in increased expression of DDIT3 protein]] (PMID 27816613)
- Acetylcysteine inhibits the reaction [tris(1,3-dichloro-2-propyl)phosphate results in increased expression of DDIT3 protein] (PMID 27816613)
- Acetylcysteine promotes the reaction [4-phenylbutyric acid inhibits the reaction [tris(1,3-dichloro-2-propyl)phosphate results in increased expression of DDIT3 protein]] (PMID 27816613)
- Acetylcysteine inhibits the reaction [tris(1,3-dichloro-2-propyl)phosphate results in increased phosphorylation of EIF2S1 protein] (PMID 27816613)
- tris(1,3-dichloro-2-propyl)phosphate binds to and results in increased activity of ESR1 protein (PMID 23398518, 33049310)
- tris(1,3-dichloro-2-propyl)phosphate binds to and results in increased activity of ESR2 protein (PMID 33049310)
- [Metribolone co-treated with tris(1,3-dichloro-2-propyl)phosphate] affects the expression of FOLH1 mRNA (PMID 26709203)
- [Metribolone co-treated with tris(1,3-dichloro-2-propyl)phosphate] affects the expression of FOLH1 protein (PMID 26709203)
- [tris(2-butoxyethyl) phosphate co-treated with tri-(2-chloroisopropyl)phosphate co-treated with tris(1,3-dichloro-2-propyl)phosphate co-treated with santicizer 148 co-treated with 2-ethylhexyldiphenylphosphate co-treated with tributyl phosphate] inhibits the reaction [Bucladesine results in increased expression of HMGCR mRNA] (PMID 38603619)
- 4-phenylbutyric acid inhibits the reaction [tris(1,3-dichloro-2-propyl)phosphate results in increased expression of HSPA5 protein] (PMID 27816613)
- 4-phenylbutyric acid promotes the reaction [Acetylcysteine inhibits the reaction [tris(1,3-dichloro-2-propyl)phosphate results in increased expression of HSPA5 protein]] (PMID 27816613)
- Acetylcysteine inhibits the reaction [tris(1,3-dichloro-2-propyl)phosphate results in increased expression of HSPA5 protein] (PMID 27816613)
- Acetylcysteine promotes the reaction [4-phenylbutyric acid inhibits the reaction [tris(1,3-dichloro-2-propyl)phosphate results in increased expression of HSPA5 protein]] (PMID 27816613)
- [Flame Retardants results in increased abundance of tris(1,3-dichloro-2-propyl)phosphate] which results in decreased expression of IDH1 protein (PMID 39192017)
- [Metribolone co-treated with tris(1,3-dichloro-2-propyl)phosphate] results in decreased expression of IGF1 mRNA (PMID 26709203)
- [Metribolone co-treated with tris(1,3-dichloro-2-propyl)phosphate] results in decreased expression of KLK3 mRNA (PMID 26709203)
- tris(1,3-dichloro-2-propyl)phosphate inhibits the reaction [Metribolone results in increased expression of KLK3 mRNA] (PMID 26709203)
- tris(1,3-dichloro-2-propyl)phosphate inhibits the reaction [Metribolone results in increased expression of KLK3 protein] (PMID 26709203)
- Acetylcysteine inhibits the reaction [tris(1,3-dichloro-2-propyl)phosphate results in decreased phosphorylation of MTOR protein] (PMID 28025121)
- dorsomorphin inhibits the reaction [tris(1,3-dichloro-2-propyl)phosphate results in decreased phosphorylation of MTOR protein] (PMID 28025121)
- tris(1,3-dichloro-2-propyl)phosphate binds to and results in increased activity of NR1I2 protein (PMID 33049310)
- tris(1,3-dichloro-2-propyl)phosphate inhibits the reaction [Hydrocortisone results in increased activity of NR3C1 protein] (PMID 26778350)
- tris(1,3-dichloro-2-propyl)phosphate binds to and results in decreased activity of PGR protein (PMID 23398518)
- tris(1,3-dichloro-2-propyl)phosphate binds to and results in decreased expression of PPARA protein (PMID 30966736)
- tris(1,3-dichloro-2-propyl)phosphate binds to and results in decreased expression of PPARG protein (PMID 30966736)
- tris(1,3-dichloro-2-propyl)phosphate binds to and results in increased activity of PPARG protein (PMID 33049310)
- [Flame Retardants results in increased abundance of tris(1,3-dichloro-2-propyl)phosphate] which results in increased expression of SLC2A1 protein (PMID 39192017)
- [Flame Retardants results in increased abundance of tris(1,3-dichloro-2-propyl)phosphate] which results in decreased expression of SLC2A2 protein (PMID 39192017)
- [Flame Retardants results in increased abundance of tris(1,3-dichloro-2-propyl)phosphate] which results in decreased expression of SOD1 protein (PMID 39192017)
- 3-methyladenine inhibits the reaction [tris(1,3-dichloro-2-propyl)phosphate results in increased degradation of SQSTM1 protein] (PMID 28025121)
- Sirolimus promotes the reaction [tris(1,3-dichloro-2-propyl)phosphate results in increased degradation of SQSTM1 protein] (PMID 28025121)
- [tris(2-butoxyethyl) phosphate co-treated with tri-(2-chloroisopropyl)phosphate co-treated with tris(1,3-dichloro-2-propyl)phosphate co-treated with santicizer 148 co-treated with 2-ethylhexyldiphenylphosphate co-treated with tributyl phosphate] inhibits the reaction [Bucladesine results in increased expression of STAR mRNA] (PMID 38603619)
- [tris(2-butoxyethyl) phosphate co-treated with tri-(2-chloroisopropyl)phosphate co-treated with tris(1,3-dichloro-2-propyl)phosphate co-treated with santicizer 148 co-treated with 2-ethylhexyldiphenylphosphate co-treated with tributyl phosphate] results in increased expression of STAR mRNA (PMID 38603619)
- dorsomorphin inhibits the reaction [tris(1,3-dichloro-2-propyl)phosphate results in increased phosphorylation of ULK1 protein] (PMID 28025121)

Effects on cell and tissue processes:
- tris(1,3-dichloro-2-propyl)phosphate results in increased aerobic respiration, in Hep G2 Cells (PMID 30966736)
- 3-methyladenine promotes the reaction [tris(1,3-dichloro-2-propyl)phosphate results in increased apoptotic process], in Neurons, Cell Line, Tumor (PMID 28025121)
- Chloroquine promotes the reaction [tris(1,3-dichloro-2-propyl)phosphate results in increased apoptotic process], in Neurons, Cell Line, Tumor (PMID 28025121)
- Sirolimus inhibits the reaction [tris(1,3-dichloro-2-propyl)phosphate results in increased apoptotic process], in Neurons, Cell Line, Tumor (PMID 28025121)
- tris(1,3-dichloro-2-propyl)phosphate results in increased apoptotic process, in Cornea, Epithelial Cells, Cells, Cultured (PMID 28641197)
- tris(1,3-dichloro-2-propyl)phosphate results in increased apoptotic process, in Neurons, Cell Line, Tumor (PMID 28025121)
- tris(1,3-dichloro-2-propyl)phosphate affects ATP biosynthetic process, in Cornea, Epithelial Cells, Cells, Cultured (PMID 28641197)
- [tris(1,3-dichloro-2-propyl)phosphate affects ATP biosynthetic process] which results in decreased abundance of Adenosine Triphosphate, in Cornea, Epithelial Cells, Cells, Cultured (PMID 28641197)
- tris(1,3-dichloro-2-propyl)phosphate affects ATP metabolic process, in Hep G2 Cells (PMID 30966736)
- [tris(1,3-dichloro-2-propyl)phosphate affects ATP metabolic process] which results in decreased abundance of Adenosine Triphosphate, in Hep G2 Cells (PMID 30966736)
- 3-methyladenine inhibits the reaction [tris(1,3-dichloro-2-propyl)phosphate results in increased autophagy], in Neurons, Cell Line, Tumor (PMID 28025121)
- [Chloroquine co-treated with tris(1,3-dichloro-2-propyl)phosphate] results in increased autophagy, in Neurons, Cell Line, Tumor (PMID 28025121)
- Sirolimus promotes the reaction [tris(1,3-dichloro-2-propyl)phosphate results in increased autophagy], in Neurons, Cell Line, Tumor (PMID 28025121)
- tris(1,3-dichloro-2-propyl)phosphate results in increased autophagy, in Neurons, Cell Line, Tumor (PMID 28025121)
- [tris(1,3-dichloro-2-propyl)phosphate results in increased autophagy] which results in increased pH reduction, in Neurons, Cell Line, Tumor, Intracellular Space (PMID 28025121)
- tris(1,3-dichloro-2-propyl)phosphate results in increased cell death, in A549 Cells (PMID 26179874)
- tris(1,3-dichloro-2-propyl)phosphate results in increased cell death, in Hep G2 Cells (PMID 26179874)
- tris(1,3-dichloro-2-propyl)phosphate results in decreased cell migration, in Ependymoglial Cells, Cells, Cultured (PMID 33969458)
- 3-methyladenine promotes the reaction [tris(1,3-dichloro-2-propyl)phosphate results in decreased cellular metabolic process], in Neurons, Cell Line, Tumor (PMID 28025121)
- Acetylcysteine inhibits the reaction [tris(1,3-dichloro-2-propyl)phosphate results in decreased cellular metabolic process], in Neurons, Cell Line, Tumor (PMID 28025121)
- Chloroquine promotes the reaction [tris(1,3-dichloro-2-propyl)phosphate results in decreased cellular metabolic process], in Neurons, Cell Line, Tumor (PMID 28025121)
- Sirolimus inhibits the reaction [tris(1,3-dichloro-2-propyl)phosphate results in decreased cellular metabolic process], in Neurons, Cell Line, Tumor (PMID 28025121)
- tris(1,3-dichloro-2-propyl)phosphate results in decreased cellular metabolic process, in Cornea, Epithelial Cells, Cells, Cultured (PMID 28641197)
- tris(1,3-dichloro-2-propyl)phosphate results in decreased cellular metabolic process, in Neurons, Cell Line, Tumor (PMID 28025121)
- [tris(1,3-dichloro-2-propyl)phosphate results in decreased activity of SLC12A1 protein] which results in decreased chloride transmembrane transport, in HeLa Cells (PMID 29783866)
- tris(1,3-dichloro-2-propyl)phosphate results in decreased cholesterol homeostasis, in Hep G2 Cells (PMID 30966736)
- [tris(1,3-dichloro-2-propyl)phosphate results in decreased cholesterol homeostasis] which results in increased abundance of Cholesterol, in Hep G2 Cells (PMID 30966736)
- tris(1,3-dichloro-2-propyl)phosphate results in increased mitochondrion, in Hep G2 Cells, Mitochondria (PMID 38518089)
- tris(1,3-dichloro-2-propyl)phosphate results in increased negative regulation of cell population proliferation, in HeLa Cells (PMID 29783866)
- tris(1,3-dichloro-2-propyl)phosphate results in increased negative regulation of cell population proliferation, in Kidney Tubules, Proximal, Cell Line, Transformed (PMID 28959647)
- tris(1,3-dichloro-2-propyl)phosphate results in increased negative regulation of mitotic cell cycle, in Kidney Tubules, Proximal, Cell Line, Transformed (PMID 28959647)
- tris(1,3-dichloro-2-propyl)phosphate results in increased negative regulation of P-type sodium:potassium-exchanging transporter activity, in HeLa Cells (PMID 29783866)
- tris(1,3-dichloro-2-propyl)phosphate results in decreased oligodendrocyte differentiation, in Fetus, Neural Stem Cells, Cells, Cultured (PMID 33969458)
- tris(1,3-dichloro-2-propyl)phosphate results in increased pH reduction, in Neurons, Cell Line, Tumor, Intracellular Space (PMID 28025121)
- 4-phenylbutyric acid inhibits the reaction [tris(1,3-dichloro-2-propyl)phosphate results in increased positive regulation of apoptotic process], in Neural Stem Cells, Cell Line, Tumor (PMID 27816613)
- 4-phenylbutyric acid promotes the reaction [Acetylcysteine inhibits the reaction [tris(1,3-dichloro-2-propyl)phosphate results in increased positive regulation of apoptotic process]], in Neural Stem Cells, Cell Line, Tumor (PMID 27816613)
- Acetylcysteine inhibits the reaction [tris(1,3-dichloro-2-propyl)phosphate results in increased positive regulation of apoptotic process], in Neural Stem Cells, Cell Line, Tumor (PMID 27816613)
- Acetylcysteine promotes the reaction [4-phenylbutyric acid inhibits the reaction [tris(1,3-dichloro-2-propyl)phosphate results in increased positive regulation of apoptotic process]], in Neural Stem Cells, Cell Line, Tumor (PMID 27816613)
- tris(1,3-dichloro-2-propyl)phosphate results in increased positive regulation of apoptotic process, in Neural Stem Cells, Cell Line, Tumor (PMID 27816613)
- Acetylcysteine inhibits the reaction [tris(1,3-dichloro-2-propyl)phosphate results in increased positive regulation of cell death], in Kidney Tubules, Proximal, Cell Line, Transformed (PMID 28959647)
- tris(1,3-dichloro-2-propyl)phosphate results in increased positive regulation of cell death, in Kidney Tubules, Proximal, Cell Line, Transformed (PMID 28959647)
- tris(1,3-dichloro-2-propyl)phosphate inhibits the reaction [Estradiol results in increased positive regulation of cell population proliferation], in MCF-7 Cells (PMID 26979758)
- tris(1,3-dichloro-2-propyl)phosphate results in increased positive regulation of cell population proliferation, in MCF-7 Cells (PMID 26979758)
- tris(1,3-dichloro-2-propyl)phosphate results in increased positive regulation of cytosolic calcium ion concentration, in Neural Stem Cells, Cell Line, Tumor (PMID 27816613)
- [[tris(2-butoxyethyl) phosphate co-treated with tri-(2-chloroisopropyl)phosphate co-treated with tris(1,3-dichloro-2-propyl)phosphate co-treated with santicizer 148 co-treated with 2-ethylhexyldiphenylphosphate co-treated with tributyl phosphate] results in increased positive regulation of estradiol secretion] which results in increased abundance of Estradiol, in Granulosa Cells, Cell Line, Tumor (PMID 38603619)
- tris(1,3-dichloro-2-propyl)phosphate inhibits the reaction [Estradiol results in increased positive regulation of intracellular estrogen receptor signaling pathway], in MCF-7 Cells (PMID 26979758)
- tris(1,3-dichloro-2-propyl)phosphate results in increased positive regulation of intracellular estrogen receptor signaling pathway, in MCF-7 Cells (PMID 26979758)
- tris(1,3-dichloro-2-propyl)phosphate results in decreased positive regulation of mitochondrial membrane potential, in Neural Stem Cells, Cell Line, Tumor (PMID 27816613)
- [[tris(2-butoxyethyl) phosphate co-treated with tri-(2-chloroisopropyl)phosphate co-treated with tris(1,3-dichloro-2-propyl)phosphate co-treated with santicizer 148 co-treated with 2-ethylhexyldiphenylphosphate co-treated with tributyl phosphate] results in increased positive regulation of progesterone secretion] which results in increased abundance of Progesterone, in Granulosa Cells, Cell Line, Tumor (PMID 38603619)
- Acetylcysteine inhibits the reaction [tris(1,3-dichloro-2-propyl)phosphate results in increased positive regulation of reactive oxygen species biosynthetic process], in Neural Stem Cells, Cell Line, Tumor (PMID 27816613)
- tris(1,3-dichloro-2-propyl)phosphate results in increased positive regulation of reactive oxygen species biosynthetic process, in Neural Stem Cells, Cell Line, Tumor (PMID 27816613)
- [tris(1,3-dichloro-2-propyl)phosphate results in increased positive regulation of reactive oxygen species biosynthetic process] which results in increased abundance of Reactive Oxygen Species, in Granulosa Cells, Cell Line, Tumor (PMID 35135005)
- [[tris(2-butoxyethyl) phosphate co-treated with tri-(2-chloroisopropyl)phosphate co-treated with tris(1,3-dichloro-2-propyl)phosphate co-treated with santicizer 148 co-treated with 2-ethylhexyldiphenylphosphate co-treated with tributyl phosphate] results in increased positive regulation of reactive oxygen species biosynthetic process] which results in increased abundance of Reactive Oxygen Species, in Granulosa Cells, Cell Line, Tumor (PMID 38603619)
- Acetylcysteine inhibits the reaction [[tris(1,3-dichloro-2-propyl)phosphate affects reactive oxygen species metabolic process] which results in increased abundance of Reactive Oxygen Species], in Neurons, Cell Line, Tumor (PMID 28025121)
- tris(1,3-dichloro-2-propyl)phosphate affects reactive oxygen species metabolic process, in Neurons, Cell Line, Tumor (PMID 28025121)
- [tris(1,3-dichloro-2-propyl)phosphate affects reactive oxygen species metabolic process] which results in increased abundance of Reactive Oxygen Species, in Neurons, Cell Line, Tumor (PMID 28025121)
- tris(1,3-dichloro-2-propyl)phosphate affects regulation of mitochondrial membrane potential, in Cornea, Epithelial Cells, Cells, Cultured, Mitochondria (PMID 28641197)
- 4-phenylbutyric acid inhibits the reaction [tris(1,3-dichloro-2-propyl)phosphate results in increased response to endoplasmic reticulum stress], in Neural Stem Cells, Cell Line, Tumor (PMID 27816613)
- 4-phenylbutyric acid promotes the reaction [Acetylcysteine inhibits the reaction [tris(1,3-dichloro-2-propyl)phosphate results in increased response to endoplasmic reticulum stress]], in Neural Stem Cells, Cell Line, Tumor (PMID 27816613)
- Acetylcysteine inhibits the reaction [tris(1,3-dichloro-2-propyl)phosphate results in increased response to endoplasmic reticulum stress], in Neural Stem Cells, Cell Line, Tumor (PMID 27816613)
- Acetylcysteine promotes the reaction [4-phenylbutyric acid inhibits the reaction [tris(1,3-dichloro-2-propyl)phosphate results in increased response to endoplasmic reticulum stress]], in Neural Stem Cells, Cell Line, Tumor (PMID 27816613)
- tris(1,3-dichloro-2-propyl)phosphate results in increased response to endoplasmic reticulum stress, in Neural Stem Cells, Cell Line, Tumor (PMID 27816613)
- tris(1,3-dichloro-2-propyl)phosphate results in decreased triglyceride homeostasis, in Hep G2 Cells (PMID 30966736)
- [tris(1,3-dichloro-2-propyl)phosphate results in decreased triglyceride homeostasis] which results in increased abundance of Triglycerides, in Hep G2 Cells (PMID 30966736)
